REEP4 (receptor accessory protein 4)
Signalling relations curated in SPIKE. Organism: Homo sapiens.

Upstream: MYC activates (+) REEP4 by transcription regulation. MYC putative target genes [Zeller 2006, PMID 17093053]
Interacts with: SFN [PMID 15778465]